One subsystem of Swainston2016 - Reconstruction of human metabolic network (Recon 2.2) (BioModels MODEL1603150001), a genome-scale metabolic model of Homo sapiens: 177 reactions and 116 genes (part 1 of 2).

1. adenosine kinase, mitochondrial, EC 2.7.1.20
   ATP(4-) + adenosine => H+ + ADP(3-) + AMP(2-)  (mitochondrion)

2. adenylate kinase, mitochondrial, EC 2.7.4.3
   ATP(4-) + AMP(2-) <=> 2 ADP(3-)  (mitochondrion)
   Genes: AK2 [HGNC:362] or AK4 [HGNC:363]
   Evidence: PMID 11485571, 195572, 8843353, 9434148

3. adentylate kinase (GTP), EC 2.7.4.10, 2.7.4.4
   AMP(2-) + GTP(4-) <=> ADP(3-) + GDP(3-)  (mitochondrion)
   Genes: AK3 [HGNC:17376]
   Evidence: PMID 11485571

4. cytidylate kinase (CMP),mitochondrial, EC 2.7.4.14, 2.7.4.25
   ATP(4-) + CMP(2-) <=> ADP(3-) + CDP(3-)  (mitochondrion)
   Genes: CMPK2 [HGNC:27015]
   Evidence: PMID 17999954
   Note: No evidence in the mitochondrion

5. Deoxycytidine kinase, mitochondrial (ATP), EC 2.7.1.74
   ATP(4-) + 2'-deoxycytidine <=> H+ + ADP(3-) + dCMP(2-)  (mitochondrion)
   Evidence: PMID 265735
   Note: IT (2.7.1.74)

6. guanylate kinase (GMP:ATP), mitochondrial, EC 2.7.4.8
   ATP(4-) + GMP(2-) <=> ADP(3-) + GDP(3-)  (mitochondrion)
   Genes: GUK1 [HGNC:4693]
   Evidence: PMID 17727616
   Note: it. No evidence in the mitochondrion

7. nucleoside-diphosphate kinase (ATP:dIDP), mitochondrial, EC 2.7.4.6
   ATP(4-) + 2'-deoxyinosine-5'-diphosphate <=> ADP(3-) + dITP(4-)  (mitochondrion)
   Genes: NME4 [HGNC:7852]
   Evidence: PMID 9099850
   Note: Many nucleoside diphosphates (eight described) can act as acceptors. While many ribo- and deoxyribonucleoside triphosphates can act as donors, only ATP is chosen as a donor to minimize the number of total reactions.

8. nucleoside-diphosphate kinase (ATP:GDP), mitochondrial, EC 2.7.4.6
   ATP(4-) + GDP(3-) <=> ADP(3-) + GTP(4-)  (mitochondrion)
   Genes: NME6 [HGNC:20567] or NME4 [HGNC:7852]
   Evidence: PMID 9099850
   Note: Many nucleoside diphosphates (eight described) can act as acceptors. While many ribo- and deoxyribonucleoside triphosphates can act as donors, only ATP is chosen as a donor to minimize the number of total reactions.

9. nucleoside-diphosphate kinase (ATP:UDP), mitochondrial, EC 2.7.4.6
   ATP(4-) + UDP(3-) <=> ADP(3-) + UTP(4-)  (mitochondrion)
   Genes: NME4 [HGNC:7852]
   Evidence: PMID 9099850
   Note: Many nucleoside diphosphates (eight described) can act as acceptors. While many ribo- and deoxyribonucleoside triphosphates can act as donors, only ATP is chosen as a donor to minimize the number of total reactions.

10. nucleoside-diphosphate kinase (ATP:CDP), mitochondrial, EC 2.7.4.6
   ATP(4-) + CDP(3-) <=> ADP(3-) + CTP(4-)  (mitochondrion)
   Genes: NME6 [HGNC:20567] or NME4 [HGNC:7852]
   Evidence: PMID 9099850
   Note: Many nucleoside diphosphates (eight described) can act as acceptors. While many ribo- and deoxyribonucleoside triphosphates can act as donors, only ATP is chosen as a donor to minimize the number of total reactions.

11. nucleoside-diphosphate kinase (ATP:dUDP), mitochondrial, EC 2.7.4.6
   ATP(4-) + dUDP(3-) <=> ADP(3-) + dUTP  (mitochondrion)
   Genes: NME6 [HGNC:20567] or NME4 [HGNC:7852]
   Evidence: PMID 9099850
   Note: Many nucleoside diphosphates (eight described) can act as acceptors. While many ribo- and deoxyribonucleoside triphosphates can act as donors, only ATP is chosen as a donor to minimize the number of total reactions.

12. nucleoside-diphosphate kinase (ATP:IDP), mitochondrial, EC 2.7.4.6
   ATP(4-) + IDP(3-) <=> ADP(3-) + ITP(3-)  (mitochondrion)
   Genes: NME4 [HGNC:7852]
   Evidence: PMID 9099850

13. UMP kinase (mitochondrial, ATP), EC 2.7.4.14, 2.7.4.22, 2.7.4.4
   ATP(4-) + UMP(2-) <=> ADP(3-) + UDP(3-)  (mitochondrion)
   Evidence: PMID 17999954

14. uridylate kinase (dUMP), mitochondrial, EC 2.7.4.13, 2.7.4.4, 2.7.4.9
   ATP(4-) + dUMP(2-) <=> ADP(3-) + dUDP(3-)  (mitochondrion)
   Genes: DTYMK [HGNC:3061]
   Evidence: PMID 17999954

15. dUTP diphosphatase, EC 3.6.1.23
   H2O + dUTP => H+ + diphosphate(3-) + dUMP(2-)  (mitochondrion)
   Genes: DUT [HGNC:3078] or ITPA [HGNC:6176]
   Evidence: PMID 12799180, 8631816, 9070952

16. 5-nucleotidase (dUMP),mitochondrial, EC 3.1.3.5
   H2O + dUMP(2-) => phosphate + 2'-deoxyuridine  (mitochondrion)
   Genes: NT5M [HGNC:15769]
   Evidence: PMID 10899995
   Note: Wide specificity for 5'-nucleotides Also see EC 3.1.3.31

17. deoxyuridine kinase (ATP:Deoxyuridine), mitochondrial, EC 2.7.1.21
   ATP(4-) + 2'-deoxyuridine => H+ + ADP(3-) + dUMP(2-)  (mitochondrion)
   Genes: TK2 [HGNC:11831]
   Evidence: PMID 12535661, 9342341

18. ADPglucose diphosphatase, EC 3.6.1.21
   H2O + ADP alpha-D-glucoside(2-) => 2 H+ + AMP(2-) + alpha-D-glucose 1-phosphate(2-)  (cytoplasm)
   Genes: NUDT5 [HGNC:8052]
   Evidence: PMID 10567213, 10722730, 12717453
   Note: Based on Yang et al, JBC, 2000, 275, 8844-8853

19. adenylate kinase, EC 2.7.4.3
   ATP(4-) + AMP(2-) <=> 2 ADP(3-)  (cytoplasm)
   Genes: AK7 [HGNC:20091] or AK1 [HGNC:361] or AK2 [HGNC:362] or AK5 [HGNC:365]

20. adentylate kinase (GTP), EC 2.7.4.10, 2.7.4.4
   AMP(2-) + GTP(4-) <=> ADP(3-) + GDP(3-)  (cytoplasm)
   Genes: AK5 [HGNC:365]
   Evidence: PMID 9434148

21. cytidylate kinase (CMP), EC 2.7.4.14, 2.7.4.25
   ATP(4-) + CMP(2-) <=> ADP(3-) + CDP(3-)  (cytoplasm)
   Genes: CMPK1 [HGNC:18170]

22. cytidylate kinase (dCMP), EC 2.7.4.13, 2.7.4.14, 2.7.4.25
   ATP(4-) + dCMP(2-) <=> ADP(3-) + dCDP(3-)  (cytoplasm)
   Genes: CMPK1 [HGNC:18170]

23. deoxyguanylate kinase (dGMP:ATP), EC 2.7.4.12, 2.7.4.13, 2.7.4.8
   ATP(4-) + dGMP(2-) <=> ADP(3-) + dGDP(2-)  (cytoplasm)
   Genes: GUK1 [HGNC:4693]

24. guanylate kinase (GMP:ATP), EC 2.7.4.8
   ATP(4-) + GMP(2-) <=> ADP(3-) + GDP(3-)  (cytoplasm)
   Genes: GUK1 [HGNC:4693]

25. nucleoside-diphosphate kinase (ATP:GDP), EC 2.7.4.6
   ATP(4-) + GDP(3-) <=> ADP(3-) + GTP(4-)  (cytoplasm)
   Genes: NME7 [HGNC:20461] or NME6 [HGNC:20567] or (NME1 [HGNC:7849] and NME2 [HGNC:7850]) or NME3 [HGNC:7851]

26. nucleoside-diphosphate kinase (ATP:dIDP), EC 2.7.4.6
   ATP(4-) + 2'-deoxyinosine-5'-diphosphate <=> ADP(3-) + dITP(4-)  (cytoplasm)
   Genes: NME7 [HGNC:20461] or NME6 [HGNC:20567] or (NME1 [HGNC:7849] and NME2 [HGNC:7850]) or NME3 [HGNC:7851]
   Evidence: PMID 7050910
   Note: Many nucleoside diphosphates (eight described) can act as acceptors. While many ribo- and deoxyribonucleoside triphosphates can act as donors, only ATP is chosen as a donor to minimize the number of total reactions.

27. nucleoside-diphosphate kinase (ATP:UDP), EC 2.7.4.6
   ATP(4-) + UDP(3-) <=> ADP(3-) + UTP(4-)  (cytoplasm)
   Genes: NME7 [HGNC:20461] or NME6 [HGNC:20567] or (NME1 [HGNC:7849] and NME2 [HGNC:7850]) or NME3 [HGNC:7851]

28. nucleoside-diphosphate kinase (ATP:CDP), EC 2.7.4.6
   ATP(4-) + CDP(3-) <=> ADP(3-) + CTP(4-)  (cytoplasm)
   Genes: NME7 [HGNC:20461] or NME6 [HGNC:20567] or (NME1 [HGNC:7849] and NME2 [HGNC:7850]) or NME3 [HGNC:7851]

29. nucleoside-diphosphate kinase (ATP:dTDP), EC 2.7.4.6
   ATP(4-) + dTDP(3-) <=> ADP(3-) + dTTP(4-)  (cytoplasm)
   Genes: NME7 [HGNC:20461] or NME6 [HGNC:20567] or (NME1 [HGNC:7849] and NME2 [HGNC:7850]) or NME3 [HGNC:7851]

30. Nucleoside-diphosphate kinase (ATP:dGDP), EC 2.7.4.6
   ATP(4-) + dGDP(2-) <=> ADP(3-) + dGTP  (cytoplasm)
   Genes: NME7 [HGNC:20461] or NME6 [HGNC:20567] or (NME1 [HGNC:7849] and NME2 [HGNC:7850]) or NME3 [HGNC:7851]

31. Nucleoside-diphosphate kinase (ATP:dUDP), EC 2.7.4.6
   ATP(4-) + dUDP(3-) <=> ADP(3-) + dUTP  (cytoplasm)
   Genes: NME7 [HGNC:20461] or NME6 [HGNC:20567] or (NME1 [HGNC:7849] and NME2 [HGNC:7850]) or NME3 [HGNC:7851]

32. nucleoside-diphosphate kinase (ATP:dCDP), EC 2.7.4.6
   ATP(4-) + dCDP(3-) <=> ADP(3-) + dCTP  (cytoplasm)
   Genes: NME7 [HGNC:20461] or NME6 [HGNC:20567] or (NME1 [HGNC:7849] and NME2 [HGNC:7850]) or NME3 [HGNC:7851]

33. Nucleoside-diphosphate kinase (ATP:dADP), EC 2.7.4.6
   ATP(4-) + dADP(3-) <=> ADP(3-) + dATP(4-)  (cytoplasm)
   Genes: NME7 [HGNC:20461] or NME6 [HGNC:20567] or (NME1 [HGNC:7849] and NME2 [HGNC:7850]) or NME3 [HGNC:7851]

34. nucleoside-diphosphate kinase (ATP:IDP), EC 2.7.4.6
   ATP(4-) + IDP(3-) <=> ADP(3-) + ITP(3-)  (cytoplasm)
   Genes: NME7 [HGNC:20461] or NME6 [HGNC:20567] or (NME1 [HGNC:7849] and NME2 [HGNC:7850]) or NME3 [HGNC:7851]

35. ribonucleoside-diphosphate reductase (ADP), EC 1.7.14.1
   ADP(3-) + thioredoxin => H2O + dADP(3-) + thioredoxin disulfide  (cytoplasm)
   Genes: (RRM1 [HGNC:10451] and RRM2 [HGNC:10452]) or RRM2B [HGNC:17296]
   Evidence: PMID 14729598

36. adenylate kinase (d form), EC 2.7.4.3
   dAMP(2-) + dATP(4-) <=> 2 dADP(3-)  (cytoplasm)
   Genes: AK5 [HGNC:365]
   Evidence: PMID 10215863
   Note: Inorganic triphosphate can also act as donor This form was added for Staph based on KEGG evidence (SAB)

37. cytidylate kinase (dCMP,dATP), EC 2.7.4.14
   dATP(4-) + dCMP(2-) <=> dADP(3-) + dCDP(3-)  (cytoplasm)
   Genes: CMPK1 [HGNC:18170]
   Evidence: PMID 10462544, 11912132

38. cytidylate kinase (CMP,dATP), EC 2.7.4.14
   dATP(4-) + CMP(2-) <=> dADP(3-) + CDP(3-)  (cytoplasm)
   Genes: CMPK1 [HGNC:18170]
   Evidence: PMID 10462544, 11912132

39. cytidylate kinase (CMP,dGTP), EC 2.7.4.14
   CMP(2-) + dGTP <=> CDP(3-) + dGDP(2-)  (cytoplasm)
   Genes: CMPK1 [HGNC:18170]
   Evidence: PMID 10462544, 11912132

40. cytidylate kinase (CMP)(GTP)
   GTP(4-) + CMP(2-) <=> GDP(3-) + CDP(3-)  (cytoplasm)
   Genes: AK5 [HGNC:365] or AK5 [HGNC:365] or CMPK1 [HGNC:18170] or CMPK2 [HGNC:27015]
   Evidence: PMID 10215863

41. cytidylate kinase (dCMP), EC 2.7.4.14
   CTP(4-) + dCMP(2-) <=> CDP(3-) + dCDP(3-)  (cytoplasm)
   Genes: CMPK1 [HGNC:18170]
   Evidence: PMID 10462544, 11912132

42. cytidylate kinase (CMP,CTP), EC 2.7.4.14
   CMP(2-) + CTP(4-) <=> 2 CDP(3-)  (cytoplasm)
   Genes: CMPK1 [HGNC:18170]
   Evidence: PMID 10462544, 11912132

43. cytidylate kinase (CMP,UTP), EC 2.7.4.14
   CMP(2-) + UTP(4-) <=> UDP(3-) + CDP(3-)  (cytoplasm)
   Genes: CMPK1 [HGNC:18170]
   Evidence: PMID 10462544, 11912132

44. cytidylate kinase (CMP,dCTP), EC 2.7.4.14
   CMP(2-) + dCTP <=> CDP(3-) + dCDP(3-)  (cytoplasm)
   Genes: CMPK1 [HGNC:18170]
   Evidence: PMID 10462544, 11912132

45. ribonucleoside-diphosphate reductase (CDP), EC 1.7.14.1
   CDP(3-) + thioredoxin => H2O + dCDP(3-) + thioredoxin disulfide  (cytoplasm)
   Genes: (RRM1 [HGNC:10451] and RRM2 [HGNC:10452]) or RRM2B [HGNC:17296]
   Evidence: PMID 14729598

46. cytidylate kinase (dCMP,dGTP), EC 2.7.4.14
   dGTP + dCMP(2-) <=> dGDP(2-) + dCDP(3-)  (cytoplasm)
   Genes: CMPK1 [HGNC:18170]
   Evidence: PMID 10462544, 11912132

47. cytidylate kinase (dCMP,dCTP), EC 2.7.4.14
   dCMP(2-) + dCTP <=> 2 dCDP(3-)  (cytoplasm)
   Genes: CMPK1 [HGNC:18170]
   Evidence: PMID 10462544, 11912132

48. cytidylate kinase (dCMP,UTP), EC 2.7.4.14
   UTP(4-) + dCMP(2-) <=> UDP(3-) + dCDP(3-)  (cytoplasm)
   Genes: CMPK1 [HGNC:18170]
   Evidence: PMID 10462544, 11912132

49. cytidylate kinase (dCMP)(GTP)
   GTP(4-) + dCMP(2-) <=> GDP(3-) + dCDP(3-)  (cytoplasm)
   Genes: AK5 [HGNC:365] or AK5 [HGNC:365] or CMPK1 [HGNC:18170] or CMPK2 [HGNC:27015]
   Evidence: PMID 10215863

50. nucleoside-diphosphatase (dCDP), EC 3.6.1.6
   H2O + dCDP(3-) => H+ + phosphate + dCMP(2-)  (cytoplasm)
   Genes: DCTPP1 [HGNC:28777]

51. UMP kinase (dCTP), EC 2.7.4.14
   dCTP + UMP(2-) <=> UDP(3-) + dCDP(3-)  (cytoplasm)
   Genes: CMPK1 [HGNC:18170]
   Evidence: PMID 10462544, 11912132

52. ribonucleoside-diphosphate reductase (UDP), EC 1.7.14.1
   UDP(3-) + thioredoxin => H2O + dUDP(3-) + thioredoxin disulfide  (cytoplasm)
   Genes: (RRM1 [HGNC:10451] and RRM2 [HGNC:10452]) or RRM2B [HGNC:17296]
   Evidence: PMID 14729598

53. nucleoside-diphosphatase (dUDP), EC 3.6.1.6
   H2O + dUDP(3-) => H+ + phosphate + dUMP(2-)  (cytoplasm)
   Genes: DTYMK [HGNC:3061]

54. thymidylate synthase, EC 2.1.1.45
   dUMP(2-) + (6R)-5,10-methylenetetrahydrofolate(2-) => dihydrofolate(2-) + dTMP(2-)  (cytoplasm)
   Genes: TYMS [HGNC:12441]
   Evidence: PMID 14967037, 2243092

55. dTMP kinase, EC 2.7.4.12, 2.7.4.13, 2.7.4.9
   ATP(4-) + dTMP(2-) => ADP(3-) + dTDP(3-)  (cytoplasm)
   Genes: DTYMK [HGNC:3061]

56. UMP kinase, EC 2.7.4.14, 2.7.4.22, 2.7.4.4
   ATP(4-) + UMP(2-) <=> ADP(3-) + UDP(3-)  (cytoplasm)
   Genes: CMPK1 [HGNC:18170]

57. ATP:AMP phosphotransferase Purine metabolism EC:2.7.4.11
   ATP(4-) + dAMP(2-) <=> ADP(3-) + dADP(3-)  (cytoplasm)
   Genes: AK7 [HGNC:20091] or AK1 [HGNC:361] or AK2 [HGNC:362] or AK4 [HGNC:363] or AK5 [HGNC:365]
   Evidence: PMID 11768308

58. UMP kinase (dATP), EC 2.7.4.14
   dATP(4-) + UMP(2-) <=> UDP(3-) + dADP(3-)  (cytoplasm)
   Genes: CMPK1 [HGNC:18170]
   Evidence: PMID 10462544, 11912132

59. UMP kinase (CTP), EC 2.7.4.14
   CTP(4-) + UMP(2-) <=> UDP(3-) + CDP(3-)  (cytoplasm)
   Genes: CMPK1 [HGNC:18170]
   Evidence: PMID 10462544, 11912132

60. UMP kinase (UTP), EC 2.7.4.14
   UTP(4-) + UMP(2-) <=> 2 UDP(3-)  (cytoplasm)
   Genes: CMPK1 [HGNC:18170]
   Evidence: PMID 10462544, 11912132

61. UMP kinase (GTP), EC 2.7.4.14
   GTP(4-) + UMP(2-) <=> UDP(3-) + GDP(3-)  (cytoplasm)
   Genes: CMPK1 [HGNC:18170]
   Evidence: PMID 10462544, 11912132

62. ribonucleoside-diphosphate reductase (GDP), EC 1.7.14.1
   GDP(3-) + thioredoxin => H2O + dGDP(2-) + thioredoxin disulfide  (cytoplasm)
   Genes: (RRM1 [HGNC:10451] and RRM2 [HGNC:10452]) or RRM2B [HGNC:17296]
   Evidence: PMID 14729598

63. UMP kinase (dGTP), EC 2.7.4.14
   dGTP + UMP(2-) <=> UDP(3-) + dGDP(2-)  (cytoplasm)
   Genes: CMPK1 [HGNC:18170]
   Evidence: PMID 10462544, 11912132

64. thioredoxin reductase (NADPH), EC 1.8.1.9
   H+ + NADPH(4-) + thioredoxin disulfide => NADP(3-) + thioredoxin  (cytoplasm)
   Genes: TXNRD1 [HGNC:12437]
   Evidence: PMID 8577704, 8999974

65. 2-Deoxyadenosine 5-diphosphate:oxidized-thioredoxin 2-oxidoreductase Purine metabolism EC:1.17.4.1
   H2O + dGTP + thioredoxin disulfide <=> GTP(4-) + thioredoxin  (cytoplasm)
   Genes: RRM1 [HGNC:10451] and RRM2 [HGNC:10452] and RRM2B [HGNC:17296]
   Evidence: PMID 6121703, 8074691

66. adenylosuccinate synthase, EC 6.3.4.4
   L-aspartate(1-) + GTP(4-) + IMP(2-) => 2 H+ + phosphate + GDP(3-) + N(6)-(1,2-dicarboxylatoethyl)-AMP(4-)  (cytoplasm)
   Genes: ADSS1 [HGNC:20093] or ADSS2 [HGNC:292]
   Evidence: PMID 1592113

67. adenylosuccinate lyase, EC 4.3.2.2
   N(6)-(1,2-dicarboxylatoethyl)-AMP(4-) => AMP(2-) + fumarate(2-)  (cytoplasm)
   Genes: ADSL [HGNC:291]
   Evidence: PMID 1302001, 2004782

68. Adenosine monophosphate deaminase, EC 3.5.4.6
   H2O + H+ + AMP(2-) => ammonium + IMP(2-)  (cytoplasm)
   Genes: AMPD1 [HGNC:468] or AMPD2 [HGNC:469] or AMPD3 [HGNC:470]
   Evidence: PMID 1400401, 2345176

69. IMP dehydrogenase, EC 1.1.1.205
   H2O + NAD(1-) + IMP(2-) => H+ + NADH(2-) + 5'-xanthylate(2-)  (cytoplasm)
   Genes: IMPDH1 [HGNC:6052] or IMPDH2 [HGNC:6053]
   Evidence: PMID 16464785

70. GMP synthase, EC 6.3.5.2
   H2O + ATP(4-) + L-glutamine + 5'-xanthylate(2-) => 2 H+ + L-glutamate(1-) + AMP(2-) + diphosphate(3-) + GMP(2-)  (cytoplasm)
   Genes: GMPS [HGNC:4378]

71. 5-nucleotidase (AMP), EC 3.1.3.5
   H2O + AMP(2-) => phosphate + adenosine  (cytoplasm)
   Genes: NT5C [HGNC:17144] or NT5C1B [HGNC:17818] or NT5C3A [HGNC:17820] or NT5C2 [HGNC:8022]
   Evidence: PMID 11133996
   Note: Wide specificity for 5'-nucleotides Also see EC 3.1.3.31

72. adenosine kinase, EC 2.7.1.20, 2.7.1.74
   ATP(4-) + adenosine => ADP(3-) + H+ + AMP(2-)  (cytoplasm)
   Genes: ADK [HGNC:257]

73. purine-nucleoside phosphorylase (Adenosine), EC 3.4.2.1
   phosphate + adenosine <=> adenine + alpha-D-ribose 1-phosphate(2-)  (cytoplasm)
   Genes: PNP [HGNC:7892]
   Evidence: PMID 6087295, 9305963
   Note: Specificity not completely determined. Can also catalyse ribosyltransferase reactions of the type catalysed by EC 2.4.2.5, nucleoside ribosyltransferase

74. purine-nucleoside phosphorylase (Xanthosine), EC 3.4.2.1
   phosphate + xanthosine <=> 9H-xanthine + alpha-D-ribose 1-phosphate(2-)  (cytoplasm)
   Genes: PNP [HGNC:7892]
   Evidence: PMID 6087295, 9305963
   Note: Specificity not completely determined. Can also catalyse ribosyltransferase reactions of the type catalysed by EC 2.4.2.5, nucleoside ribosyltransferasextsn

75. GMP reductase, EC 1.7.1.7
   2 H+ + NADPH(4-) + GMP(2-) => ammonium + NADP(3-) + IMP(2-)  (cytoplasm)
   Genes: GMPR [HGNC:4376] or GMPR2 [HGNC:4377] or GMPR2 [HGNC:4377] or GMPR2 [HGNC:4377]
   Evidence: PMID 12009299, 8188226

76. 5-nucleotidase (GMP), EC 3.1.3.5
   H2O + GMP(2-) => phosphate + guanosine  (cytoplasm)
   Genes: NT5C1B [HGNC:17818] or NT5C3A [HGNC:17820] or NT5E [HGNC:8021] or NT5C2 [HGNC:8022]
   Evidence: PMID 8450671
   Note: Wide specificity for 5'-nucleotides Also see EC 3.1.3.31

77. Guanosine aminohydrolase EC:3.5.4.15
   H2O + H+ + guanosine <=> ammonium + xanthosine  (cytoplasm)
   Evidence: PMID 10348987, 14725335

78. 5-nucleotidase (XMP), EC 3.1.3.5
   H2O + 5'-xanthylate(2-) => phosphate + xanthosine  (cytoplasm)
   Genes: NT5C [HGNC:17144] or NT5C1B [HGNC:17818] or NT5C3A [HGNC:17820] or NT5E [HGNC:8021] or NT5C2 [HGNC:8022]
   Evidence: PMID 15699053
   Note: Wide specificity for 5'-nucleotides Also see EC 3.1.3.31. Rat

79. guanylate cyclase, EC 4.6.1.2
   GTP(4-) => 3',5'-cyclic GMP(1-) + diphosphate(3-)  (cytoplasm)
   Genes: (GUCY1A2 [HGNC:4684] and GUCY1B1 [HGNC:4687]) or (GUCY1A1 [HGNC:4685] and GUCY1B2 [HGNC:4686]) or (GUCY1A1 [HGNC:4685] and GUCY1B1 [HGNC:4687]) or GUCY2C [HGNC:4688] or GUCY2D [HGNC:4689] or GUCY2F [HGNC:4691] or NPR1 [HGNC:7943] or NPR2 [HGNC:7944]
   Evidence: PMID 10449911, 10777682, 11565546, 11851379, 1352257, 14748740, 15371450, 7601467, 7761400, 7777544, 7954658, 8838319, 9097965, 9742212

80. 3,5-cyclic-nucleotide phosphodiesterase, EC 3.1.4.17
   H2O + 3',5'-cyclic GMP(1-) => H+ + GMP(2-)  (cytoplasm)
   Genes: PDE10A [HGNC:8772] or PDE11A [HGNC:8773] or PDE1A [HGNC:8774] or PDE1B [HGNC:8775] or PDE1C [HGNC:8776] or PDE2A [HGNC:8777] or PDE3A [HGNC:8778] or PDE3B [HGNC:8779] or PDE5A [HGNC:8784] or (PDE6A [HGNC:8785] and PDE6B [HGNC:8786] and PDE6C [HGNC:8787] and PDE6D [HGNC:8788] and PDE6G [HGNC:8789]) or (PDE6A [HGNC:8785] and PDE6B [HGNC:8786] and PDE6H [HGNC:8790]) or PDE6C [HGNC:8787] or PDE9A [HGNC:8795]
   Evidence: PMID 10952971, 12038792, 12135876, 12154085, 12565835, 14527714, 14604994, 15147193, 15272012, 15480303, 8786098, 8884271, 9210593, 9419816, 9624146, 9716380

81. 2-Deoxyadenosine 5-diphosphate:oxidized-thioredoxin 2-oxidoreductase Purine metabolism EC:1.17.4.1
   H2O + dCTP + thioredoxin disulfide <=> CTP(4-) + thioredoxin  (cytoplasm)
   Genes: RRM1 [HGNC:10451] and RRM2 [HGNC:10452] and RRM2B [HGNC:17296]
   Evidence: PMID 6121703, 8074691

82. 2-Deoxyadenosine 5-diphosphate:oxidized-thioredoxin 2-oxidoreductase Purine metabolism EC:1.17.4.1
   H2O + dUTP + thioredoxin disulfide <=> UTP(4-) + thioredoxin  (cytoplasm)
   Genes: RRM1 [HGNC:10451] and RRM2 [HGNC:10452] and RRM2B [HGNC:17296]
   Evidence: PMID 6121703, 8074691

83. CTP synthase (NH3), EC 6.3.4.2
   ammonium + ATP(4-) + UTP(4-) => ADP(3-) + 2 H+ + phosphate + CTP(4-)  (cytoplasm)
   Genes: CTPS1 [HGNC:2519] or CTPS2 [HGNC:2520]

84. 2-Deoxyadenosine 5-diphosphate:oxidized-thioredoxin 2-oxidoreductase Purine metabolism EC:1.17.4.1
   H2O + dATP(4-) + thioredoxin disulfide => ATP(4-) + thioredoxin  (cytoplasm)
   Genes: RRM1 [HGNC:10451] and RRM2 [HGNC:10452] and RRM2B [HGNC:17296]
   Evidence: PMID 6121703, 8074691

85. adenylate cyclase, EC 4.6.1.1
   ATP(4-) => diphosphate(3-) + 3',5'-cyclic AMP(1-)  (cytoplasm)
   Genes: ADCY10 [HGNC:21285] or ADCY1 [HGNC:232] or ADCY2 [HGNC:233] or ADCY3 [HGNC:234] or ADCY4 [HGNC:235] or ADCY5 [HGNC:236] or ADCY6 [HGNC:237] or ADCY7 [HGNC:238] or ADCY8 [HGNC:239] or ADCY9 [HGNC:240]
   Evidence: PMID 10481931, 11299302, 11423534, 11840511, 12503609, 12609998, 12623444, 1427768, 14996950, 15547246, 7860067, 7959689, 8076676

86. 3,5-cyclic-nucleotide phosphodiesterase, EC 3.1.4.17
   H2O + 3',5'-cyclic AMP(1-) => H+ + AMP(2-)  (cytoplasm)
   Genes: PDE10A [HGNC:8772] or PDE11A [HGNC:8773] or PDE1A [HGNC:8774] or PDE1B [HGNC:8775] or PDE1C [HGNC:8776] or PDE2A [HGNC:8777] or PDE3A [HGNC:8778] or PDE3B [HGNC:8779] or PDE4A [HGNC:8780] or PDE4B [HGNC:8781] or PDE4C [HGNC:8782] or PDE4D [HGNC:8783] or PDE7A [HGNC:8791] or PDE7B [HGNC:8792] or PDE8A [HGNC:8793] or PDE8B [HGNC:8794]
   Evidence: PMID 10725373, 10872825, 10906126, 10952971, 11050148, 11114167, 12038792, 12135876, 12154085, 12388353, 12681444, 12764607, 14604994, 15147193, 15272012, 15480303, 8884271, 9210593, 9419816

87. adenylyl-sulfate kinase, EC 2.7.1.25
   ATP(4-) + 5'-adenylyl sulfate(2-) => ADP(3-) + H+ + 3'-phosphonato-5'-adenylyl sulfate(4-)  (cytoplasm)
   Genes: PAPSS1 [HGNC:8603] or PAPSS2 [HGNC:8604]
   Evidence: PMID 11931637, 12716056

88. 3,5-bisphosphate nucleotidase (paps), EC 3.1.3.7
   H2O + 3'-phosphonato-5'-adenylyl sulfate(4-) => phosphate + 5'-adenylyl sulfate(2-)  (cytoplasm)
   Genes: BPNT1 [HGNC:1096]
   Evidence: PMID 10224133

89. ATPcytidine 5-phosphotransferase, EC 2.7.1.213, 2.7.1.48
   ATP(4-) + cytidine => ADP(3-) + H+ + CMP(2-)  (cytoplasm)
   Genes: UCK2 [HGNC:12562] or UCK1 [HGNC:14859]

90. dUTP:cytidine 5-phosphotransferase Pyrimidine metabolism EC:2.7.1.48
   cytidine + dUTP <=> H+ + CMP(2-) + dUDP(3-)  (cytoplasm)
   Evidence: PMID 11306702, 9923963

Subsystem: Nucleotide interconversion